Chorismate biosynthesis in Shewanella sp. (strain MR-7)

Class: Metabolic intermediate biosynthesis

Sub-pathway: chorismate from D-erythrose 4-phosphate and phosphoenolpyruvate
Step 2 of 7: 3-dehydroquinate synthase, gene aroB (Shewmr7_0248), UniProt Q0I052, EC 4.2.3.4
  7-phospho-2-dehydro-3-deoxy-D-arabino-heptonate = 3-dehydroquinate + phosphate [RHEA:21968]
  Cofactors: Co(2+), Zn(2+), NAD(+)
  Location: Cytoplasm
  Function: Catalyzes the conversion of 3-deoxy-D-arabino-heptulosonate 7-phosphate (DAHP) to dehydroquinate (DHQ).
  Evidence for the pathway: by sequence model
Step 3 of 7: 3-dehydroquinate dehydratase, gene aroQ (Shewmr7_3520), UniProt Q0HQV5, EC 4.2.1.10
  3-dehydroquinate = 3-dehydroshikimate + H2O [RHEA:21096]
  Function: Catalyzes a trans-dehydration via an enolate intermediate.
  Evidence for the pathway: by sequence model
Step 4 of 7: Shikimate dehydrogenase (NADP(+)), gene aroE (Shewmr7_0035), UniProt Q0I0R4, EC 1.1.1.25
  shikimate + NADP(+) = 3-dehydroshikimate + NADPH + H(+) [RHEA:17737]
  Evidence for the pathway: by sequence model
Step 5 of 7: Shikimate kinase, gene aroK (Shewmr7_0247), UniProt Q0I053, EC 2.7.1.71
  shikimate + ATP = 3-phosphoshikimate + ADP + H(+) [RHEA:13121]
  Cofactors: Mg(2+)
  Location: Cytoplasm
  Function: Catalyzes the specific phosphorylation of the 3-hydroxyl group of shikimic acid using ATP as a cosubstrate.
  Evidence for the pathway: by sequence model
Step 6 of 7: 3-phosphoshikimate 1-carboxyvinyltransferase, gene aroA (Shewmr7_2056), UniProt Q0HV11, EC 2.5.1.19
  3-phosphoshikimate + phosphoenolpyruvate => 5-O-(1-carboxyvinyl)-3-phosphoshikimate + phosphate [RHEA:21256]
  Location: Cytoplasm
  Evidence for the pathway: by sequence model
Step 7 of 7: Chorismate synthase, gene aroC (Shewmr7_1481), UniProt Q0HWM5, EC 4.2.3.5
  5-O-(1-carboxyvinyl)-3-phosphoshikimate = chorismate + phosphate [RHEA:21020]
  Cofactors: FMNH2
  Evidence for the pathway: by sequence model
